Ortholog: two-component system, cell cycle response regulator CtrA
KEGG ortholog K13584
Symbol: ctrA

Pathways
* Two-component system (map02020)
* Cell cycle - Caulobacter (map04112)

Functional classification
* KEGG Orthology (KO) > Brite Hierarchies > Protein families: signaling and cellular processes > Two-component system
* Two-component system > Cell cycle family > CckA-CtrA/CpdR (cell cycle control)

Cross-references
* COG: COG0745
* GO: 0000156

References
* Bastedo DP and Marczynski GT. CtrA response regulator binding to the Caulobacter chromosome replication origin is required during nutrient and antibiotic stress as well as during cell cycle progression. Mol Microbiol 72:139-54 (2009) doi:10.1111/j.1365-2958.2009.06630.x
* Skerker JM and Laub MT. Cell-cycle progression and the generation of asymmetry in Caulobacter crescentus. Nat Rev Microbiol 2:325-37 (2004) PMID:15031731 [Caulobacter]
* Jenal U and Galperin MY. Single domain response regulators: molecular switches with emerging roles in cell organization and dynamics. Curr Opin Microbiol 12:152-60 (2009) doi:10.1016/j.mib.2009.01.010
